Regulation of FXIIa and plasma kallikrein activity

Organism: Homo sapiens
Source: Reactome R-HSA-9855719

Activated factor XIIa and plasma kallikrein coordinate inflammatory signaling pathways, complement activation, coagulation, and fibrinolysis (reviewed by Renne T et al., 2012; Maas C & Renne T, 2018; Schmaier AH, 2016). This system is tightly regulated by several proteins, including plasma protease C1 inhibitor (C1INH, encoded by the SERPING1 gene), alpha-2-macroglobulin (encoded by the A2M gene), and heparin-binding glycoprotein (HRG), which prevent overactivation of contact activation system and plasma kallikrein-kinin system and protect against pathological thrombotic and inflammatory conditions (Pixley RA et al., 1985; Harpel PC et al., 1985; MacQuarrie JL et al., 2011). C1INH and alpha-2-macroglobulin are the major plasma protease inhibitors of plasma kallikrein accounting for 42 and 48% inhibition, respectively (Schapira M et al., 1981), although their relative contributions vary among studies (Schapira M et al., 1981; Harpel et al., 1985). C1INH (SERPING1) is the predominant inhibitor of FXIIa, accounting for 92% plasma FXIIa inhibition (Pixley RA et al., 1985).
References, PMID: 22993391, 29483100, 26565070, 2578463, 2579948, 6910423, 21304106

Part of: FXIIa activates plasma kallikrein-kinin system

Steps, following the curated links (steps without a link are placed after those that make their inputs):

Reaction 1: SERPING1 is secreted
SERPING1 [endoplasmic reticulum lumen] -> SERPING1 [extracellular region]
The plasma protease C1-inhibitor (C1INH, encoded by the SERPING1 gene) like all extracellular serine proteinase inhibitors (serpins) is secreted via the endoplasmic reticulum (ER)-Golgi pathway (Pan S et al. 2011). C1INH (SERPING1) is produced mainly in hepatocytes, reaching in healthy individuals a plasma concentration of 0.21–0.39 g/l (Prandini MH et al. 1986; Wouters D et al. 2008). SERPING1 can be produced and secreted from other cell types like peripheral blood monocytes, fibroblasts, endothelial cells, and platelets (Katz Y & Strunk RC 1989; Schmaier AH et al., 1985; Schmaier AH et al. 1989; Schmaier AH et al., 1993; Prada AE et al. 1998). C1INH is highly glycosylated plasma protein, bearing both N- and O-glycans (Stavenhagen K et al. 2018). C1INH (SERPING1) belongs to the serine protease inhibitor (serpin) superfamily of structurally similar but functionally diverse proteins that use a conformational change to inhibit target enzymes (Silverman GA et al. 2001; Gettins PG 2002; Law RH et al. 2006). Serpins are globular proteins with a conserved structure of 7- 9 α-helices and 3 β-pleated sheets and a protruding reactive center loop (RCL) (Silverman GA et al. 2001; Gettins PG 2002; Law RH et al. 2006; Sanrattana W et al. 2019). In native serpins, the RCL, located outside the tertiary core of the serpin, forms a flexible stretch of approximately 20 amino acids, which provides structural flexibility in a solvent-exposed environment. They act on their target proteases by means of a suicide-substrate mechanism involving the cleavage of the RCL and its insertion into β-sheet A (Gettins PG 2002; Pan S et al. 2011; Khan MS et al. 2011). As a result, conformational changes take place in the serpins that ultimately trap and inactivate the targeted protease (Gettins PG 2002; Pan S et al. 2011; Khan MS et al. 2011; Sanrattana W et al. 2019). Serpins are conformationally labile and many of the disease-linked mutations of serpins result in misfolding or in formation of inactive, pathogenic polymers (Law RH et al. 2006). Under normal physiological conditions, C1INH inhibits the activated forms of the serine proteases involved in the complement pathway (C1r and C1s), the contact system (FXIIa, FXIa, and plasma kallikrein) as well as fibrinolytic proteases such as plasmin, tPA, and uPA (Sim et al. 1979; Arlaud et al. 1979; Kaplan AP & Ghebrehiwet B 2010).
References, PMID: 8329703, 2478540, 18613773, 11435447, 21683246, 16737556, 30809526, 22312466, 3099750, 9777421, 760802, 3965505, 20580091, 761607, 12475206, 29233911, 2537870
Followed by: step 2, step 3

Reaction 2: factor XIIa binds SERPING1
FXIIa + SERPING1 -> factor XIIa:C1Inh
Location: extracellular region
Activated factor XII (factor XIIa) binds to the plasma protease C1 inhibitor (C1INH, encoded by the SERPING1 gene) (Bock SC., et al. 1986) to form a stable, inactive complex (Schneider AD et al., 1973). While several protease inhibitors can form stable complexes with XIIa in vitro, only C1INH does so to a significant extent under normal conditions in vivo (Pixley RA et al. 1985). C1INH accounts for 92% inhibition of FXIIa in plasma (Pixley RA et al., 1985).
Where:
  FXIIa = complex of F12(373-615), F12
  factor XIIa:C1Inh = complex of FXIIa, SERPING1
References, PMID: 3756141, 4703226, 2578463
Follows, from another pathway: FXII activation (in FXIIa activates plasma kallikrein-kinin system)

Reaction 3: kallikrein binds SERPING1
Plasma kallikrein + SERPING1 -> kallikrein:C1Inh
Location: extracellular region
Activated plasma kallikrein binds to the plasma protease C1 inhibitor (C1INH, encoded by the SERPING1 gene) (Bock SC et al., 1986), forming a stable and enzymatically inactive complex. This reaction appears to be the major means by which plasma kallikrein is inactivated (plasma kallikrein can also be inactivated by binding to α2-macroglobulin) (Harpel PC et al., 1985; Ratnoff OD et al,. 1969; Schapira M et al., 1981). The relative contributions of C1INH and α2-macroglobulin to kallikrein inhibition vary among studies (Schapira M et al., 1981; Harpel PC et al., 1985).
Where:
  Plasma kallikrein = complex of KLKB1(20-390), KLKB1(391-638)
  kallikrein:C1Inh = complex of Plasma kallikrein, SERPING1
References, PMID: 3756141, 4178758, 2579948, 6910423
Follows, from another pathway: kallikrein:kininogen:cell surface receptor -> kallikrein + cleaved kininogen:cell surface receptor + bradykinin (in FXIIa activates plasma kallikrein-kinin system)

Reaction 4: factor XIIa binds HRG
FXIIa + HRG -> HRG:F12a
Location: extracellular region
Positive regulators: Zn2+
Histidine-rich glycoprotein (HRG) is produced in the liver and circulates in plasma at a concentration of ~1–3 μM. HRG has been also detected in the platelet α-granules, which are released upon platelet activation (Leung LL et al., 1983). In the circulation, HRG binds factor XIIa (FXIIa) with high affinity, but does not interact with zymogen FXII, FXI, or FXIa (MacQuarrie JL et al., 2011; Truong TK et al., 2022). The interaction between HRG and FXIIa is mediated by the histidine-rich region (HRR) of HRG (Truong TK et al., 2022) and is enhanced in the presence of Zn²(+) (MacQuarrie JL et al., 2011). HRG binding to factor XIIa inhibits factor XIIa-mediated activation of factor XII, factor XI and prekallikrein (MacQuarrie JL et al. 2011; Truong TK et al., 2022). HRG also neutralizes polyanionic surfaces, that trigger activation of FXII in human and mouse plasma (Malik RA et al., 2021; Truong TK et al., 2022). Furthermore, studies with human and rabbit plasma showed that HRG attenuates catheter-induced FXII autoactivation and thrombin generation suggesting that HRG (or HRG analogs) may serve as a protective factor to reduce catheter-related thrombotic complications in patients (Malik RA et al., 2023; reviewed by Schmaier AH 2023). Finally, upon reduction by protein disulfide isomerase (PDI), HRG exhibits enhanced procoagulant and anticoagulant activities through neutralization of endothelial heparan sulfate (HS) and increased inhibition of factor XIIa (FXIIa), respectively (Lv K et al., 2024).
Where:
  HRG:F12a = complex of FXIIa, HRG
References, PMID: 38605050, 34474475, 6414553, 37042966, 34967109, 21304106, 37756538
Follows, from another pathway: Exocytosis of platelet alpha granule contents (in Platelet degranulation); FXII activation (in FXIIa activates plasma kallikrein-kinin system)

Reaction 5: kallikrein + alpha2-macroglobulin -> kallikrein:alpha2-macrogloulin
A2M tetramer + Plasma kallikrein -> kallikrein:alpha2-macroglobulin
Location: extracellular region
Activated plasma kallikrein binds to alpha2-macroglobulin (Sottrup-Jensen L et al. 1984), forming a stable and enzymatically inactive complex. Under normal conditions in vivo, this reaction is estimated to account for approximately 16% of kallikrein inactivation, whereas C1 inhibitor (C1INH) is responsible for the majority of inhibition (Harpel PC et al. 1985). Earlier studies by Schapira M et al. suggest that C1INH accounts for 42% of plasma kallikrein inhibition, while α2-macroglobulin contributes about 48% (Schapira M et al., 1981).
Where:
  A2M tetramer = complex of 4 A2M
  kallikrein:alpha2-macroglobulin = complex of A2M tetramer, Plasma kallikrein
References, PMID: 6203908, 2579948, 6910423
Follows, from another pathway: Exocytosis of platelet alpha granule contents (in Platelet degranulation); kallikrein:kininogen:cell surface receptor -> kallikrein + cleaved kininogen:cell surface receptor + bradykinin (in FXIIa activates plasma kallikrein-kinin system)

Reaction 6: FXIIa is cleaved to β-FXIIa
FXIIa -> β-FXIIa
Location: extracellular region
Catalysed by: KLKB1:KNG1:(C1QBP,C1QBP:KRT1, PLAUR:KRT1):FXII [plasma membrane], serine-type endopeptidase activity (active unit: factor XII (F12)) (EC 3.4.21.-)
Coagulation factor XII (FXII) is secreted as an inactive zymogen. During contact activation, surface-bound FXII is cleaved at the R372-V373 peptide bond, converting FXII into its active form, FXIIa (also known as αFXIIa) (Jukema BN et al., 2016; de Maat S et al., 2019). FXIIa is a heterodimer consisting of N-terminal heavy chain, FXII(20–372), and C-terminal light chain, FXII(373–615). These two chains are held together via a disulfide bond (McMullen BA & Fujikawa K, 1985; Cool DE et al., 1985). Further cleavage of FXIIa at R353 and R362 produces β-factor XII (βFXIIa), which comprises the C-terminal light chain FXII(373–615) and nine residues from the heavy chain (FXII(354–362)) (Fujikawa K & McMullen BA, 1983; Cool DE et al., 1985; Ivanov I et al., 2017). The cleavage at R353 separates the C-terminal catalytic domain from the noncatalytic surface-binding domains, thereby impairing the surface-dependent activity of FXIIa (Revak SD & Cochrane CG, 1976; Cochrane CG & Griffin JH, 1979; de Maat S et al., 2019). Despite losing surface-binding properties, βFXIIa retains enzymatic activity in solution (so-called “fluid phase"), including the ability to activate FXII, plasminogen, prekallikrein and C1 (Revak SD et al., 1977; Goldsmith GH et al., 1978; Cochrane CG & Griffin JH, 1979; Jukema BN et al., 2016; de Maat S et al., 2019). Structural studies have demonstrated that the catalytic domain of βFXIIa adopts the characteristic fold of active serine proteases (Dementiev A et al., 2018) and identified a potential exosite, which may play a critical role in mediating interactions with cofactors, substrates, and inhibitors (Dementiev A et al., 2018; Pathak M et al., 2019).
Where:
  β-FXIIa = complex of F12(373-615), β-FXIIa part 1 (F12)
  KLKB1:KNG1:(C1QBP,C1QBP:KRT1, PLAUR:KRT1):FXII = complex of KLKB1:KNG1:(C1QBP, C1QBP:KRT1, PLAUR:KRT1), factor XII (F12)
  KLKB1:KNG1:(C1QBP, C1QBP:KRT1, PLAUR:KRT1) = complex of C1QBP, C1QBP:KRT1, PLAUR:KRT1, prekallikrein:kininogen
  C1QBP, C1QBP:KRT1, PLAUR:KRT1 = any of p32 homotrimer, C1QBP:KRT1, uPAR:CK1
  p32 homotrimer = complex of 3 C1QBP
  C1QBP:KRT1 = complex of p32 homotrimer, KRT1
  uPAR:CK1 = complex of GPI-PLAUR, KRT1
  GPI-PLAUR: with glycine amide at 305
  prekallikrein:kininogen = complex of KNG1(19-644), KLKB1(20-638)
References, PMID: 3877053, 3886654, 30394658, 659637, 29519898, 386794, 28069606, 27867935, 864009, 6604055, 947956, 31205020
Follows, from another pathway: FXII activation (in FXIIa activates plasma kallikrein-kinin system)

Genes (9): A2M, C1QBP, F12, HRG, KLKB1, KNG1, KRT1, PLAUR, SERPING1